Organism: Mus musculus

Ligands in cell-cell communication lists:
- Heme: listed by MEBOCOST; metabolite nuclear receptor

Receptor: Nr1d1
Protein name: Nuclear receptor subfamily 1 group D member 1